guanosine nucleotides degradation I

Organisms with evidence: Glycine max, Arabidopsis thaliana, Camellia sinensis, Catharanthus roseus, Lupinus luteus, Solanum tuberosum
Source: PlantCyc 17.0

Reaction steps:
1. GMP + H2O => guanosine + phosphate (EC 3.1.3.5; RXN-7609)
   enzyme: 5'-nucleotidase [Solanum tuberosum], gene not recorded; activated by Cu2+, Mg2+; inhibited by adenosine (noncompetitive), Pb2+, phosphate, 3',5'-cyclic GMP (competitive), cyclic-AMP (competitive), Cd2+; evidence: PMID 235999. Note: The potato 5'-nucleotidase has a wide range of substrate specificity. Among those tested, 5'-GMP, 5'-AMP, 3'-AMP, and 5'-IMP are all comparatively good substrates, whereas, ADP, ATP, 2'-AMP and 3'-GMP are poor substrates. In general, purine nucleotides are better substrates than pyrimidine nucleotides. The enzyme is activated by a wide variety of divalent cations. With 5'-GMP as substrate, the effectiveness of activation was Mg2+ > Cu2+, Co2+ > Zn2+ > Fe2+ > Mn2+ > Ni2+. The reaction products, nucleosides and phosphate, are inhibitory. The enzyme is competitively inhibited by cyclic nucleotides. The Ki for cAMP is 3.4 uM, and 0.8 uM for cGMP.
2. H+ + H2O + guanosine => ammonium + xanthosine (EC 3.5.4.15; GUANOSINE-DEAMINASE-RXN)
   enzyme: guanosine deaminase [Camellia sinensis], gene not recorded; inhibited by Pb2+, p-chloromercuribenzoate, Zn2+, Cd2+, Cu2+. Note: Guanosine deaminase and guanine deaminase were partially purified from tea leaves. The activity of guanosine deaminase is about 28 times higher than that of guanine deaminase, and that the Km of guanosine deaminase for guanosine is lower than that of guanine deaminase for guanine. These indicate that the conversion of guanosine to xanthosine proceeds faster than the conversion of guanine to xanthine.
3. xanthosine + H2O => D-ribofuranose + xanthine (EC 3.2.2.1; RXN0-363)
   enzyme: xanthosine nucleosidase [Arabidopsis thaliana], encoded by URH1 (AT2G36310); evidence: PMID 21235647, 19293370. Note: Uridine ribohydrolase, a critical enzyme for uridine degradation, has only been recently cloned from Arabidopsis An in vitro assay with the recombinant protein revealed that uridine is the preferred substrate CITS: [19293370]|.. xanthosine was also somewhat favored with a maximal catalytic activity only about 6-fold lower than for uridine. Inosine was hydrolyzed at a much lower rate, and adenosine was even less effective as a substrate. NSH1/URH1 can also act on methyluridine. Cytidine was not metabolized as a substrate. Arabidopsis NSH1 over-expression mutants have an increased capability to degrade imported uridine. miRNA- repressed mutants had decreased ability to degrade uridine.
   enzyme: xanthosine nucleosidase [Lupinus luteus], gene not recorded. Note: A partially purified purine nucleosidase from yellow lupin had hydrolytic activity towards inosine, adenosine, guanosine and xanthosine. The highest enzymatic specificity was towards inosine.
4. xanthine + NAD+ + H2O <=> urate + NADH + H+ (EC 1.17.1.4; RXN0-901)
   enzyme: xanthine dehydrogenase [Glycine max], gene not recorded; evidence: PMID 6960807
   enzyme: xanthine dehydrogenase [Arabidopsis thaliana], encoded by AT4G34890; inhibited by allopurinol, potassium cyanide, p-hydroxymercuribenzoate. Note: Arabidopsis has two xanthine dehydrogenase genes, AtXDH1 and AtXDH2 that are tandemly duplicated and highly homologous. Both genes are ubiquitously expressed, with AtXDH1 showing altered transcript level in response to aging, senescence, salt and cold stress, and ABA treatment. Both proteins contain a N-terminal domain for binding of two iron-sulfur clusters of the [2Fe-2S] type, followed by a FAD/NAD binding domain, and a C-terminal Moco binding domain. Heterologous expression and characterization of AtXDH1 indicated it is a strict dehydrogenase, not an oxidase. NAD+ but not molecular oxygen acted as the electron acceptor. The enzyme efficiently catalyzes the oxidation of both hypoxanthine and xanthine.
   enzyme: xanthine dehydrogenase [Arabidopsis thaliana], encoded by AT4G34890. Note: Arabidopsis has two xanthine dehydrogenase genes, AtXDH1 (At4G34890) and AtXDH2 (At4G34900) that are tandemly duplicated and highly homologous. Both genes are ubiquitously expressed, with AtXDH1 showing altered transcript level in response to aging, senescence, salt and cold stress, and ABA treatment. Both proteins contain a N-terminal domain for binding of two iron-sulfur clusters of the [2Fe-2S] type, followed by a FAD/NAD binding domain, and a C-terminal Moco binding domain. Heterologous expression and characterization of AtXDH1 indicated it is a strict dehydrogenase, not an oxidase. NAD+ but not molecular oxygen acted as the electron acceptor. The enzyme efficiently catalyzes the oxidation of both hypoxanthine and xanthine.

Genes (2): URH1, AT4G34890

Identifier: PWY-6607
Pathway class: Guanosine Nucleotide Degradation
Part of: superpathway of guanosine nucleotides degradation (plants)
Expected taxonomic range: Embryophyta
References: PMID 16665719, 16666122, 16662981, 6960807, 14726515

Summary:
General Background The distinction between nucleoside degradation and salvage is not always straight forward. A general rule is that degradation pathways start with the nucleotide forms and convert them to simpler forms, eventually leading to complete mineralization, while salvage pathways start with either the nucleoside or the free base form, and convert those to the nucleotide forms. Nucleotide recycling is achieved by a combination of both types - a nucleotide is partially degraded via a degradation pathway, but the products are shuttled into a salvage pathway rather then towrds complete mineralization. About This Pathway In most plants, purine nucleotides are completely degraded to CO2 and ammonia via the ureides S-allantoin and allantoate. This degradation proceeds via the intermediates xanthine and urate. The initial step of GMP degradation in this pathway is the conversion of GMP to guanosine, which is degraded to xanthine via xanthosine. A different route from guanosine to xanthine is described in pathway guanosine nucleotides degradation II. Studies in tea leaves and cultured Catharanthus roseus cells showed that guanosine deaminase activity was much higher than that of guanine deaminase, indicating that degradation of GMP via the pathway depicted here is likely to be the major route in this plant. However, the guanosine deaminase enzymatic activity has not been reported from other sources. Regardless of the exact steps leading to its formation, xanthine is converted to urate by xanthine dehydrogenase [PMID 14726515], and the latter is converted to S-allantoin as described in urate degradation to allantoin.
